Fatty acid metabolism in Linum usitatissimum (Flax) (Linum humile)

Class: Lipid metabolism

Member: Stearoyl-[acyl-carrier-protein] 9-desaturase, chloroplastic, UniProt P32062, EC 1.14.19.2
  octadecanoyl-[ACP] + 2 reduced [2Fe-2S]-[ferredoxin] + O2 + 2 H(+) = (9Z)-octadecenoyl-[ACP] + 2 oxidized [2Fe-2S]-[ferredoxin] + 2 H2O [RHEA:11776]
  Cofactors: Fe(2+)
  Location: Plastid, chloroplast. Plastid
  Function: Converts stearoyl-ACP to oleoyl-ACP by introduction of a cis double bond between carbons 9 and 10 of the acyl chain.
